Text mining of the figure suggests these Homo sapiens genes: RAC1, ROCK1, LIMK1
Text mining of the figure suggests these Mus musculus genes: Rac1, Rock1, Limk1

Caption: Role of DADS in leukemia cells. DADS negatively regulates the Rac1-ROCK1-LIMK1 signaling pathway, decreases cofilin 1 expression and suppresses its phosphorylation, which leads to inhibition of proliferation, migration and invasion, and differentiation induction in leukemia HL-60 cells. DADS, diallyl disulfide; ROCK1, Rho-associated protein kinase 1; LIMK1, LIM domain kinase 1.
Paper: Diallyl disulfide induces downregulation and inactivation of cofilin 1 differentiation via the Rac1/ROCK1/LIMK1 pathway in leukemia cells. Hui Ling, et al. Int J Oncol. 2020 Mar;56(3):772-782. PMC7010219, F7
Pathway figure: Role of DADS in leukemia cells
